Tolazoline
Sus scrofa, Comparative Toxicogenomics Database, MeSH D014043

Effects on cell and tissue processes:
- Tolazoline results in decreased regulation of blood pressure, in Cardiovascular System (PMID 9702911)
